microRNA: hsa-miR-548aa
Species: Homo sapiens
Database: miRTarBase
Content: experimentally tested microRNA to target interactions; genes are those of the organism named

Weak evidence from CLASH, PMID 23622248 (1):
- ZNF587 (zinc finger protein 587)

Weak evidence from HITS-CLIP, PMID 19536157 (7):
- KLHL30 (kelch like family member 30)
- RWDD2A (RWD domain containing 2A)
- TADA3 (transcriptional adaptor 3)
- NCKAP1 (NCK associated protein 1)
- TMTC1 (transmembrane O-mannosyltransferase targeting cadherins 1)
- PPP1CB (protein phosphatase 1 catalytic subunit beta)
- POU6F2 (POU class 6 homeobox 2)

Weak evidence from HITS-CLIP, PMID 21572407 (2):
CDC6, GK5

Weak evidence from HITS-CLIP, PMID 23313552 (6):
BCAR1, GID4, GLRX2, SNX2, SOD2, DYRK2

Weak evidence from HITS-CLIP, PMID 23824327 (36):
AAGAB ADAT2 AP3B1 ASH1L BTBD3 CDK12 CEP128 CTNNA3 CYRIA EDIL3 FZD10 GABRA4 MAGEF1 MAP3K9 MYOZ3 NOL9 NOP53 PCK1 PLEKHG7 POU2F1 PTGR3 PTPN11 RAP2B RNF115 SALL1
SERBP1 SLC30A1 SLC30A3 SLC30A4 TGIF2 TRA2B XKR4 ZCCHC9 ZNF518B ZNF639 ZNF665

Weak evidence from HITS-CLIP, PMID 24906430 (2):
- PIWIL2 (piwi like RNA-mediated gene silencing 2)
- NKTR (natural killer cell triggering receptor)

Weak evidence from HITS-CLIP, PMID 27418678 (3):
- LANCL3 (LanC like family member 3)
- AAK1 (AP2 associated kinase 1)
- CCNI2 (cyclin I family member 2)

Weak evidence from HITS-CLIP, PMID 28735896 (1):
- AFF2 (ALF transcription elongation factor 2)

Weak evidence from PAR-CLIP, PMID 20371350 (20):
- PRELID3B (PRELI domain containing 3B)
- PHF19 (PHD finger protein 19)
- KLHL15 (kelch like family member 15)
- THYN1 (thymocyte nuclear protein 1)
- CDKN2AIP (CDKN2A interacting protein)
- DKK3 (dickkopf Wnt signaling pathway inhibitor 3)
- CADM2 (cell adhesion molecule 2)
- GRPEL2 (GrpE like 2, mitochondrial)
- ZNF678 (zinc finger protein 678)
- SIX4 (SIX homeobox 4)
- MIDN (midnolin)
- MYBL1 (MYB proto-oncogene like 1)
- SLC24A4 (solute carrier family 24 member 4)
- NUCLEOLIN (nucleolin multifunctional protein)
- ANP32E (acidic nuclear phosphoprotein 32 family member E)
- RREB1 (ras responsive element binding protein 1)
- GAL3ST3 (galactose-3-O-sulfotransferase 3)
- CELF2 (CUGBP Elav-like family member 2)
- IGFBP5 (insulin like growth factor binding protein 5)
- SON (SON DNA and RNA binding protein)

Weak evidence from PAR-CLIP, PMID 21572407 (22):
- ETS2 (ETS proto-oncogene 2, transcription factor)
- CDC27 (cell division cycle 27)
- ARF1 (ARF GTPase 1)
- PURB (purine rich element binding protein B)
- PITPNC1 (phosphatidylinositol transfer protein cytoplasmic 1)
- NWD1 (NACHT and WD repeat domain containing 1)
- PLEKHA3 (pleckstrin homology domain containing A3)
- SHISA9 (shisa family member 9)
- TAF13 (TATA-box binding protein associated factor 13)
- EIF5AL1 (eukaryotic translation initiation factor 5A like 1)
- FEM1A (fem-1 homolog A)
- MFF (mitochondrial fission factor)
- BUB1 (BUB1 mitotic checkpoint serine/threonine kinase)
- TSPAN3 (tetraspanin 3)
- HNRNPA1 (heterogeneous nuclear ribonucleoprotein A1)
- ROBO1 (roundabout guidance receptor 1)
- HSBP1 (heat shock factor binding protein 1)
- CDK5R1 (cyclin dependent kinase 5 regulatory subunit 1)
- OPHN1 (oligophrenin 1)
- TNRC6C (trinucleotide repeat containing adaptor 6C)
- EIF5A (eukaryotic translation initiation factor 5A)
- TFAP2C (transcription factor AP-2 gamma)

Weak evidence from PAR-CLIP, PMID 22012620 (22):
PSD3, PDE5A, CD300E, ITPKB, EXOC8, TRPV2, HNRNPD, ANGEL2, TBC1D22B, CBX7, KDR, RAB33B, ARHGAP15, SYNM, CABLES1, ZNF431, TMX3, KLF2, GPR85, FBLN2, SMTN, COL4A3

Weak evidence from PAR-CLIP, PMID 22100165 (8):
- ARL5B (ARF like GTPase 5B)
- CEBPG (CCAAT enhancer binding protein gamma)
- HMX3 (H6 family homeobox 3)
- KCNB1 (potassium voltage-gated channel subfamily B member 1)
- LMOD3 (leiomodin 3)
- NR5A2 (nuclear receptor subfamily 5 group A member 2)
- ZC3H12C (zinc finger CCCH-type containing 12C)
- ZNF652 (zinc finger protein 652)

Weak evidence from PAR-CLIP, PMID 22291592 (3):
- CDK1 (cyclin dependent kinase 1)
- TMEM237 (transmembrane protein 237)
- ZNF460 (zinc finger protein 460)

Weak evidence from PAR-CLIP, PMID 23446348 (16):
- AJAP1 (adherens junctions associated protein 1)
- ARIH1 (ariadne RBR E3 ubiquitin protein ligase 1)
- COX6B1 (cytochrome c oxidase subunit 6B1)
- FBXL13 (F-box and leucine rich repeat protein 13)
- ID4 (inhibitor of DNA binding 4)
- KIF23 (kinesin family member 23)
- MAT2A (methionine adenosyltransferase 2A)
- MBNL3 (muscleblind like splicing regulator 3)
- MIER3 (MIER family member 3)
- PCGF2 (polycomb group ring finger 2)
- PNISR (PNN interacting serine and arginine rich protein)
- PPP2R2A (protein phosphatase 2 regulatory subunit Balpha)
- RNF11 (ring finger protein 11)
- RPP14 (ribonuclease P/MRP subunit p14)
- XRCC3 (X-ray repair cross complementing 3)
- ZNF354B (zinc finger protein 354B)

Weak evidence from PAR-CLIP, PMID 23592263 (19):
DNALI1, ZNF385A, YWHAZ, POLR2D, ATP6V0B, HMGN2, SFT2D2, YPEL2, SLC38A9, PPP2R2B, ANKEF1, INHBA, CITED2, NKAPD1, AKAP11, ACTB, CTTN, CEP120, VMA22

Weak evidence from PAR-CLIP, PMID 23708386 (1):
TRIM24

Weak evidence from PAR-CLIP, PMID 24398324 (2):
- CHD4 (chromodomain helicase DNA binding protein 4)
- TXNIP (thioredoxin interacting protein)

Weak evidence from PAR-CLIP, PMID 26701625 (4):
HYCC1 ARHGAP35 PTPA E2F6

Weak evidence from PAR-CLIP, PMID 27292025 (6):
FBXO21 OTULIN RIPPLY3 SAMD5 SLC24A3 SLC28A1
